Isopentenyl diphosphate biosynthesis via DXP pathway in Hydrogenobaculum sp. (strain Y04AAS1)

Class: Isoprenoid biosynthesis

Sub-pathway: isopentenyl diphosphate from 1-deoxy-D-xylulose 5-phosphate
Step 3 of 6: 4-diphosphocytidyl-2-C-methyl-D-erythritol kinase, gene ispE (HY04AAS1_1414), UniProt B4U5Q9, EC 2.7.1.148
  4-CDP-2-C-methyl-D-erythritol + ATP = 4-CDP-2-C-methyl-D-erythritol 2-phosphate + ADP + H(+) [RHEA:18437]
  Function: Catalyzes the phosphorylation of the position 2 hydroxy group of 4-diphosphocytidyl-2C-methyl-D-erythritol.
  Evidence for the pathway: by sequence model
Step 4 of 6: 2-C-methyl-D-erythritol 2,4-cyclodiphosphate synthase, gene ispF (HY04AAS1_1161), UniProt B4U9N6, EC 4.6.1.12
  4-CDP-2-C-methyl-D-erythritol 2-phosphate = 2-C-methyl-D-erythritol 2,4-cyclic diphosphate + CMP [RHEA:23864]
  Cofactors: a divalent metal cation
  Function: Involved in the biosynthesis of isopentenyl diphosphate (IPP) and dimethylallyl diphosphate (DMAPP), two major building blocks of isoprenoid compounds. Catalyzes the conversion of 4-diphosphocytidyl-2-C-methyl-D-erythritol 2-phosphate (CDP-ME2P) to 2-C-methyl-D-erythritol 2,4-cyclodiphosphate (ME-CPP) with a corresponding release of cytidine 5-monophosphate (CMP).
  Evidence for the pathway: by sequence model
Step 5 of 6: 4-hydroxy-3-methylbut-2-en-1-yl diphosphate synthase (flavodoxin), gene ispG (HY04AAS1_1229), UniProt B4U9V3, EC 1.17.7.3
  (2E)-4-hydroxy-3-methylbut-2-enyl diphosphate + oxidized [flavodoxin] + H2O + 2 H(+) = 2-C-methyl-D-erythritol 2,4-cyclic diphosphate + reduced [flavodoxin] [RHEA:43604]
  Cofactors: [4Fe-4S] cluster
  Evidence for the pathway: by sequence model
